Pathway figure: Comparison of pathways of the rod (A) and the cone (B) visual cycles
Paper: A novel cone visual cycle in the cone-dominated retina. Albert Muniz, et al. Exp Eye Res. ;85(2):175-184. PMC2001262, F5

Caption: Comparison of pathways of the rod (A) and the cone (B) visual cycles. A: Pathways of the classical rhodopsin visual cycle in the retina and RPE of the eye (see sections A-1 and A-2 for details). B: Pathways of the novel cone visual cycle in the cone-dominated retina. (see Section C-4 for details). Enzymes that have been characterized with apparent kinetic constants in the cone visual pathway are indicated with bold font and they include Isomerase II (), 11-cis and all-trans retinyl ester hydrolase (REH) (), 11-cis Acyl CoA Retinol Acyl Transferase (ARAT) (; ) and retinyl dehydrogenase (RDH-oxidase) (). Uncharacterized enzymes are indicated with normal font; these include all-trans retinyl dehydrogenase (RDH-reductase) in the cone outer segment, all-trans retinyl ester synthase, and 11-cis retinol dehydrogenase in the Müller cell. The retinoid binding proteins IRBP and CRBP/CRALBP have been located in the interphotoreceptor matrix and Müller cells, respectively (; ; ).
